EC 3.2.1.158: alpha-agarase

Reaction catalysed:
- Endohydrolysis of 1,3-alpha-L-galactosidic linkages in agarose, yielding agarotetraose as the major product
Other names: agarase A33
Comments:
- The enzyme from Thalassomonas sp. can use agarose, agarohexaose and neoagarohexaose as substrate.
- The products of agarohexaose hydrolysis are dimers and tetramers, with agarotetraose being the predominant product, whereas hydrolysis of neoagarohexaose gives rise to two types of trimer.
- While the enzyme can also hydrolyze the highly sulfated agarose porphyran very efficiently, it cannot hydrolyze kappa-carrageenan and iota-carrageenan.
Class: Hydrolases (EC 3.-.-.-) > Glycosylases (EC 3.2.-.-) > Glycosidases, i.e. enzymes hydrolyzing O- and S-glycosyl compounds (EC 3.2.1.-)
Cofactors recorded on its proteins: Ca(2+) (2)

Swiss-Prot proteins (3 in 3 organisms):
- Alteromonas agarilytica: agaA (Q9LAP7)
- Aquimarina sp. (strain AD1): D1815_03730 (P0DY28)
- Thalassotalea agarivorans (Thalassomonas agarivorans): agaA33 (A1IGV8)
